An enzyme

## Reaction
- (1) melamine + H2O = ammeline + NH3
- (2) ammeline + H2O = ammelide + NH3

## Reactions in KEGG
- Melamine + H2O <=> Ammeline + Ammonia (R06968)
- Ammeline + H2O <=> Ammelide + Ammonia (R06969)

## Substrates
- melamine; H2O; ammeline

## Products
- ammeline; NH3; ammelide

## Pathways
- Atrazine degradation (map00791)
- Microbial metabolism in diverse environments (map01120)

Name of this enzyme: melamine deaminase
EC 3.5.4.45
Class: Hydrolases > Acting on carbon-nitrogen bonds, other than peptide bonds > In cyclic amidines
Systematic name: melamine aminohydrolase
Also called: triA (gene name)

## Comment
- The enzyme, isolated from the bacterium Acidovorax citrulli, performs the deamination of melamine 15-fold faster than the deamination of ammeline. It also has activity with 2-chloro-4,6-diamino-s-triazine, but has no activity toward halo-substituted triazine ring compounds such as atrazine (cf. EC 3.8.1.8, atrazine chlorohydrolase).

## Orthologs
- melamine deaminase (triA, K21593)

## History
- EC 3.5.4.45 created 2017

## References
- Seffernick JL et al. Melamine deaminase and atrazine chlorohydrolase: 98 percent identical but functionally different. J Bacteriol 183:2405-10 (2001) PMID:11274097
